MIR100HG (Homo sapiens): relations recorded in Comparative Toxicogenomics Database
Pathway Commons computed the links between genes from records about chemicals. Many just mean that two genes share a chemical or a treatment in the cited papers.

MIR100HG has its expression controlled by NOG [PMID 27188386].
MIR100HG is affected by Aflatoxin B2 alpha [PMID 30157460]; N,N-diethyl-m-toluamide [PMID 28991164]; acrolein [PMID 32699268]; aflatoxin B1 [PMID 27153756, 30157460, 32234424]; alpha-pinene [PMID 32699268]; benzo[a]pyrene [PMID 27901495]; benzo[e]pyrene [PMID 30157460]; bisphenol A [PMID 31601247]; bisphenol F [PMID 31601247]; calcitriol [PMID 26485663]; cisplatin [PMID 27392435]; dexamethasone [PMID 25047013]; dorsomorphin [PMID 27188386]; doxorubicin [PMID 29803840]; fipronil [PMID 28991164]; formaldehyde [PMID 28937961]; fulvestrant [PMID 31601247]; gold molecular entity [PMID 34973136]; methapyrilene [PMID 30157460]; methylmercury chloride [PMID 28001369]; ozone [PMID 32699268]; paracetamol [PMID 29067470]; phenylmercury acetate [PMID 26272509, 27188386]; poly(ethylene glycol) [PMID 24888373]; propofol [PMID 35238236].
MIR100HG is affected by valproic acid [PMID 23179753, 25979313, 28001369]; volatile organic compound [PMID 32699268].